Type: protein
Organism: Homo sapiens

Curated causal relations that act on it:
- C5AR1 (C5a anaphylatoxin chemotactic receptor 1) increases the expression of [this protein] (indirect).
  Evidence (PMID 1847994): The C5a receptor mediates the pro-inflammatory and chemotactic actions of the complement anaphylatoxin C5a. In addition to stimulating chemotaxis, granule enzyme release and superoxide anion production, this receptor stimulates upregulation of expression and activity of the adhesion molecule MAC-1, and of [this protein], and a decrease in cell-surface glycoprotein 100MEL-14 on neutrophils.
- C5AR2 (C5a anaphylatoxin chemotactic receptor 2) increases the expression of [this protein] (indirect).
  Evidence (PMID 1847994): The C5a receptor mediates the pro-inflammatory and chemotactic actions of the complement anaphylatoxin C5a. In addition to stimulating chemotaxis, granule enzyme release and superoxide anion production, this receptor stimulates upregulation of expression and activity of the adhesion molecule MAC-1, and of [this protein], and a decrease in cell-surface glycoprotein 100MEL-14 on neutrophils.

Regulated entity: CR1
Identifier: P17927
Protein name: Complement receptor type 1